Left side:
- glutathioselenol [glutathioselenol(1−)]: CHEBI:71265; formula C10H16N3O6SSe, charge -1; SMILES [NH3+][C@@H](CCC(=O)N[C@@H](CS[SeH])C(=O)NCC(=O)[O-])C(=O)[O-]
- NADPH [NADPH(4−)]: CHEBI:57783; formula C21H26N7O17P3, charge -4; SMILES NC(=O)C1=CN([C@@H]2O[C@H](COP(=O)([O-])OP(=O)([O-])OC[C@H]3O[C@@H](n4cnc5c(N)ncnc54)[C@H](OP(=O)([O-])[O-])[C@@H]3O)[C@@H](O)[C@H]2O)C=CC1
Right side:
- hydrogenselenide [selanide]: CHEBI:29317; formula HSe, charge -1; SMILES [SeH-]
- glutathione [glutathionate(1−)]: CHEBI:57925; formula C10H16N3O6S, charge -1; SMILES [NH3+][C@@H](CCC(=O)N[C@@H](CS)C(=O)NCC(=O)[O-])C(=O)[O-]
- NADP(+) [NADP(3−)]: CHEBI:58349; formula C21H25N7O17P3, charge -3; SMILES NC(=O)c1ccc[n+]([C@@H]2O[C@H](COP(=O)([O-])OP(=O)([O-])OC[C@H]3O[C@@H](n4cnc5c(N)ncnc54)[C@H](OP(=O)([O-])[O-])[C@@H]3O)[C@@H](O)[C@H]2O)c1
Reaction SMILES (left to right): [NH3+][C@@H](CCC(=O)N[C@@H](CS[SeH])C(=O)NCC(=O)[O-])C(=O)[O-].NC(=O)C1=CN([C@@H]2O[C@H](COP(=O)([O-])OP(=O)([O-])OC[C@H]3O[C@@H](N4C=NC5=C4N=CN=C5N)[C@H](OP(=O)([O-])[O-])[C@@H]3O)[C@@H](O)[C@H]2O)C=CC1>>[H][Se-].[NH3+][C@@H](CCC(=O)N[C@@H](CS)C(=O)NCC(=O)[O-])C(=O)[O-].NC(=O)C1=CC=C[N+]([C@@H]2O[C@H](COP(=O)([O-])OP(=O)([O-])OC[C@H]3O[C@@H](N4C=NC5=C4N=CN=C5N)[C@H](OP(=O)([O-])[O-])[C@@H]3O)[C@@H](O)[C@H]2O)=C1
Status: approved, chemically balanced.

Literature: PMID:9850565

These participants make up RHEA:34931: glutathioselenol + NADPH = hydrogenselenide + glutathione + NADP(+)
Cross-references: MetaCyc RXN-12867
